MNXR131555: gentisate 1,2-dioxygenase

Reaction: 4-Hydroxy-3-isopropyl-6-oxo-hepta-2,4-dienedioic acid = 3-isopropylgentisate + O2
Not balanced or not checked.
Compounds:
- 4-Hydroxy-3-isopropyl-6-oxo-hepta-2,4-dienedioic acid (MNXM166376; sabiorkM:28080)
- 3-isopropylgentisate (MNXM36573; metacycM:CPD-11247), C10H11O4, charge -1, SMILES CC(C)C1=CC(O)=CC(C(=O)[O-])=C1O
- O2 (MNXM735438; chebi:15379), O2, charge 0, SMILES O=O
EC numbers: 1.13.11.4 (gentisate 1,2-dioxygenase)

The same reaction in each source database:
- SABIO-RK 12870: O2 + 3-Isopropylgentisate = 4-Hydroxy-3-isopropyl-6-oxo-hepta-2,4-dienedioic acid
